Short transient receptor potential channel 5 (gene TRPC5, UniProt Q9UL62, HMDBP08077); also called TRP-5, Transient receptor protein 5, TrpC5, hTRP-5, hTRP5

Organism: Homo sapiens
Location: Membrane; Multi-pass membrane protein (Probable)
General function: Involved in ion channel activity
Specific function: Thought to form a receptor-activated non-selective calcium permeant cation channel. Probably is operated by a phosphatidylinositol second messenger system activated by receptor tyrosine kinases or G-protein coupled receptors. Has also been shown to be calcium-selective. May also be activated by intracellular calcium store depletion
Domains: Ion_trans (PF00520), TRP_2 (PF08344)

Associated metabolites:
Calcium

Gene Ontology:
Component: membrane; membrane part; intrinsic to membrane; integral to membrane; cell part
Function: transmembrane transporter activity; calcium channel activity; cation channel activity; ion channel activity; ion transmembrane transporter activity; substrate-specific transmembrane transporter activity; transporter activity
Process: cation transport; ion transport; transmembrane transport; transport; establishment of localization; di-, tri-valent inorganic cation transport; divalent metal ion transport; calcium ion transport

References:
PMID 15489334, PMID 15772651, PMID 20164195, PMID 15757897, PMID 17850865, PMID 12032305, PMID 10493832, PMID 9687496, PMID 15895247